Organism: Homo sapiens
Category: Drug Action

## Compounds and other labels in the diagram
Colistimethate

Pathway: Colistimethate Drug Metabolism Action Pathway (PW145200)